MNXR201876: reaction in the MetaNetX namespace

Reaction: PMF [side 1] + (S)-malate [side 2] + phosphate [side 1] = PMF [side 2] + (S)-malate [side 1] + phosphate [side 2]
Mass and charge balanced. Transport between compartments.
Compounds:
- PMF (MNXM01; mnx:PMF), H, charge 1, SMILES [H+]
- (S)-malate (MNXM1107192; chebi:15589), C4H4O5, charge -2, SMILES O=C([O-])C[C@H](O)C(=O)[O-]
- phosphate (MNXM9; chebi:43474), HO4P, charge -2, SMILES [H]OP(=O)([O-])[O-]

The same reaction in each source database:
- Rhea 73299: (S)-malate(out) + phosphate(in) + H(+)(in) = (S)-malate(in) + phosphate(out) + H(+)(out)
